HACL1 (Homo sapiens): relations recorded in HumanCyc
Pathway Commons derived these pairs by rule from the database's reactions. Any PMIDs belong to those reactions, and may not test the pair.

HACL1 catalyses a step that precedes the step catalysed by ALDH3A2 [PMID 9133646, 9166898, 9662422, 10468558, 11306053, 11341778 and 6 more].